Pathway figure: Regulatory loops around TGFB1 link important transcription factors and cytokines
Paper: The Endometrial Transcription Landscape of MRKH Syndrome. Thomas Hentrich, et al. Front Cell Dev Biol. 2020;8:572281. PMC7542331, FIGURE 5
Text mining of the figure suggests these Homo sapiens genes: FOXO1, VDR, EGR1, EDN1, SNAI1, TWIST2, TGFB1, EZH2, RUNX3, KLF2, KLF9, CCL5, TWIST1

Caption: Regulatory loops around TGFB1 link important transcription factors and cytokines. Network of EZH2 as well as upstream interactors of TGFB1 among the 2121 DEGs, respectively. Interactions based on Ingenuity Pathway Analysis and filtered for transcription regulators and cytokines. All interconnections between genes shown. Genes color-coded by mean expression change observed in MRKH/Ctrl. Line width indicates number of curated interactions.
